Organism: Homo sapiens

Steps in order:

Step 1. Binding
cAMP + Epac1 => Epac1:cAMP
Compartment: plasma membrane (extrinsic to internal side of plasma membrane)
Where:
  cAMP = 3',5'-cyclic AMP
  Epac1: any of RAPGEF4, RAPGEF3
  Epac1:cAMP = complex of Epac1, cAMP
Evidence (PubMed): 9853756, 17084085
Followed by: step 2

Step 2. Binding
Epac1:cAMP [plasma membrane (extrinsic to internal side of plasma membrane)] + Rap1:GDP [plasma membrane] => Epac1:cAMP:Rap1 {form 2} [plasma membrane]
Where:
  Rap1:GDP = complex of GDP, Rap1
  Rap1: any of RAP1A, RAP1B
  Epac1:cAMP:Rap1 {form 2} = complex of Rap1:GDP, Epac1:cAMP
Evidence (PubMed): 17084085
Followed by: step 3

Step 3. Gdp-gtp exchange
GDP => GTP
Compartment: plasma membrane (extrinsic to internal side of plasma membrane)
Enzyme or catalyst: Epac1
Evidence (PubMed): 11752597, 17084085, 9853756

Genes (4): RAP1A, RAP1B, RAPGEF3, RAPGEF4

Pathway: Rap1 activation signaling (through cAMP and Epac) ( GPCR signaling (G alpha s, Epac and ERK) )
INOH (Pathway Commons 12) MI0025275

Evidence (PubMed): 17084085